Relations of Homo sapiens RAB24 in Comparative Toxicogenomics Database, through Pathway Commons

RAB24 is affected by 2-methylcholine [PMID 21179406]; Arsenic [PMID 32525701]; Arsenic Trioxide [PMID 20458559]; Lactic Acid [PMID 30851411]; N(alpha)-methyl-L-tryptophan [PMID 31054353]; Resveratrol [PMID 23557933]; all-trans-retinoic acid [PMID 23724009]; benzo[a]pyrene [PMID 27901495]; bis(2-chloroethyl) sulfide [PMID 25102026]; bisphenol A [PMID 31629898, 33376534]; cisplatin [PMID 27392435]; copper(II) sulfate [PMID 19549813]; coumestrol [PMID 19167446]; cyclosporin A [PMID 20106945, 27989131]; ivermectin [PMID 32959892]; methyl methanesulfonate [PMID 23649840]; ozone [PMID 35430440]; perfluorooctanoic acid [PMID 26879310]; phenol red [PMID 31629898]; polychlorobiphenyl [PMID 21334430]; thapsigargin [PMID 22378314]; tunicamycin [PMID 22378314]; urethane [PMID 28818685]; valproic acid [PMID 15901671, 29154799].